L-arginine biosynthesis in Xanthobacter versatilis

Class: Amino-acid biosynthesis

Sub-pathway: L-arginine from L-ornithine and carbamoyl phosphate
Step 2 of 3: Argininosuccinate synthase, gene argG (Xaut_2013), UniProt A7IGW4, EC 6.3.4.5
  L-citrulline + L-aspartate + ATP = 2-(N(omega)-L-arginino)succinate + AMP + diphosphate + H(+) [RHEA:10932]
  Location: Cytoplasm
  Evidence for the pathway: by sequence model
Step 3 of 3: Argininosuccinate lyase, gene argH (Xaut_1738), UniProt A7IG40, EC 4.3.2.1
  2-(N(omega)-L-arginino)succinate = fumarate + L-arginine [RHEA:24020]
  Location: Cytoplasm
  Evidence for the pathway: by sequence model
